Proposed mechanisms of HDACi-induced apoptosis in colon cancer cells involving the mitochondrial pathway
Making Sense of HDAC2 Mutations in Colon Cancer. JOHN M. MARIADASON. Gastroenterology. 2008 Nov;135(5):1457-1459. PMC2897904, Figure

Proposed mechanisms of HDACi-induced apoptosis in colon cancer cells involving the mitochondrial pathway. Class I HDACs are indicated in light blue, and class II HDACs in dark blue.

Text mining of the figure suggests these Homo sapiens genes: HDAC6, HDAC4, HDAC5, HDAC9, HDAC7, HDAC10, BAX, APAF1
